reduced production, VEGF
Key event 948, AOP-Wiki

Level of organisation: Cellular
Cell type: angioblastic mesenchymal cell
Component: process gene expression (GO:0010467), object vascular endothelial growth factor A (PR:000017284), action decreased
Component: process abnormal protein level (MP:0008469), object vascular endothelial growth factor A (PR:000017284), action decreased
Upstream events: reduced dimerization, ARNT/HIF1-alpha; Activation, PPARα
Downstream events: Impairment, Endothelial network; abnormal, placental vasculature morphology; Reduction, Angiogenesis
Taxa (evidence): chicken (high), mammals (high), Japanese quail (high), zebrafish (high), Xenopus laevis (high)
Life stages: Embryo (high), Development (high), Adult (high)
Sex: Unspecific (high)

Part of:
- Aryl hydrocarbon receptor activation leading to early life stage mortality, via reduced VEGF (AOP 150, as key event)
- AhR activation leading to preeclampsia (AOP 151, as key event)
- Peroxisome proliferator-activated receptor alpha activation leading to early life stage mortality via reduced vascular endothelial growth factor (AOP 614, as key event)

How it works:
Vascular endothelial growth factors (VEGFs) are a family of homodimeric glycoproteins that stimulate vasculogenesis and angiogenesis in various tissues[1]. They play vital roles in fetal development and increased oxygen supply in response to tissue injury and hypoxic stress[1,2]. VEGFs signal through cell surface receptor tyrosine kinases: VEGFR-1, VEGFR-2 and VEGFR-3 (Figure 1), which play critical roles in haematopoietic cell development, vascular endothelial cell development and lymphatic endothelial cell development, respectively[3]. The mammalian VEGF-A family has been extensively studied, and includes multiple splice variants, with VEGF165 being the most abundantly expressed[1].
Figure 1: VEGF family members and their respective receptors (Häggström, Mikael (2014). "Medical gallery of Mikael Häggström 2014". WikiJournal of Medicine 1 (2). DOI:10.15347/wjm/2014.008. ISSN 2002-4436. Public Domain. Retrieved 24/05/2017)

How it is measured or detected:
Methods that have been previously reviewed and approved by a recognized authority should be included in the Overview section above. All other methods, including those well established in the published literature, should be described here. Consider the following criteria when describing each method: 1. Is the assay fit for purpose? 2. Is the assay directly or indirectly (i.e. a surrogate) related to a key event relevant to the final adverse effect in question? 3. Is the assay repeatable? 4. Is the assay reproducible?
VEGF protein can be measured by enzyme-linked immunosorbent assay (Ivnitski-Steele et al. (2005), immunihistochemistry or western blot (Li et al. 2016).
VEGF gene expression, which is directly correlated with protein levels, can be measured by quantitative real-time polymerase chain reaction (QPCR) (Medford et al. 2009).

Taxonomic applicability:
VEGF proteins have been isolated and characterized in multiple species including mammals[1,2,4], chicken[4], Japanese quail[6], Xenopus laevis[7] and zebrafish[4,5,7]; VEGF165 in particular is highly conserved among species with >95% homology between the human transcript and bovine, ovine and murine variants[1]. The avian and amphibian VEGF proteins are highly homologous to the mammalian VEGFs, wheres the fish homologue is less similar[7]. Invertebrates, such as C. elegans and Drosophila also contain a VEGFR-like receptor[7].

References:
1. Cecilia Y. Cheung (1997) Vascular Endothelial Growth Factor: Possible Role in Fetal Development and Placental Function. J Soc Gynecol Invest. 4: 169-77
2. Ahluwalia, A., and Tarnawski, A. S. (2012). Critical role of hypoxia sensor--HIF-1alpha in VEGF gene activation. Implications for angiogenesis and tissue injury healing. Curr. Med. Chem. 19(1), 90-97.
3. Holmes, K., Roberts, O. L., Thomas, A. M., and Cross, M. J. (2007). Vascular endothelial growth factor receptor-2: structure, function, intracellular signalling and therapeutic inhibition. Cell Signal. 19(10), 2003-2012.
4. Ivnitski-Steele, I. D., Friggens, M., Chavez, M., and Walker, M. K. (2005). 2,3,7,8-tetrachlorodibenzo-p-dioxin (TCDD) inhibition of coronary vasculogenesis is mediated, in part, by reduced responsiveness to endogenous angiogenic stimuli, including vascular endothelial growth factor A (VEGF-A). Birth Defects Res. A Clin Mol. Teratol. 73(6), 440-446.
5. Zhu, D., Fang Y., Gao, K., Shen, J., Zhong, T.P., and Li, F. (2017) Vegfa Impacts Early Myocardium Development in Zebrafish. Int J Mol Sci. 18(2): 444.
6. Eichmann, A., Marcelle, C., Breant, C., and Le Douarin, N.M. (1996). Molecular cloning of Quek 1 and 2, two quail vascular endothelial growth factor (VEGF) receptor-like molecules. Gene 174, 3–8.
7. Masabumi Shibuya (2002) Vascular Endothelial Growth Factor Receptor Family Genes: When Did the Three Genes Phylogenetically Segregate? Biol. Chem., 383: 1573 – 1579.
8. Li, X.; Liu, X.; Guo, H.; Zhao, Z.; Li, Y.S. and Chen, G. (2016) The significance of the increased expression of phosphorylated MeCP2 in the membranes from patients with proliferative diabetic retinopathy. Scientific Reports, volume 6, Article number: 32850. 10.1038/srep32850
9. Medford, A. R., Douglas, S. K., Godinho, S. I., Uppington, K. M., Armstrong, L., Gillespie, K. M., van Zyl, B., Tetley, T.D., Ibrahim, N.B.N. and Millar, A. B. (2009). Vascular Endothelial Growth Factor (VEGF) isoform expression and activity in human and murine lung injury. Respiratory Research, 10(1), 27. http://doi.org/10.1186/1465-9921-10-27